Estradiol
Gobiocypris rarus, Comparative Toxicogenomics Database, MeSH D004958

Estradiol results in increased expression of mRNA:
- FOXL2 (PMID 21889601)

Effects on cell and tissue processes:
- [bisphenol A affects positive regulation of estrogen biosynthetic process] which results in increased abundance of Estradiol, in Tissues (PMID 27183338)
- [bisphenol A results in increased positive regulation of estrogen biosynthetic process] which results in increased abundance of Estradiol, in Tissues (PMID 27183338)
